Cytidine 5'-({hydroxy[(S)-2-hydroxypropyl]phosphonoyl}phosphate) + H2O <=> (S)-2-Hydroxypropylphosphonate + CMP
KEGG reaction R12499

Equation
Cytidine 5'-({hydroxy[(S)-2-hydroxypropyl]phosphonoyl}phosphate) + H2O <=> (S)-2-Hydroxypropylphosphonate + CMP

Compounds
  H2O (C00001, H2O)
  CMP (C00055, C9H14N3O8P)
  (S)-2-Hydroxypropylphosphonate (C06452, C3H9O4P)
  Cytidine 5'-({hydroxy[(S)-2-hydroxypropyl]phosphonoyl}phosphate) (C22217, C12H21N3O11P2)

Substrate-product pairs
  (S)-2-Hydroxypropylphosphonate / Cytidine 5'-({hydroxy[(S)-2-hydroxypropyl]phosphonoyl}phosphate) (RC00002)

Pathways
  Biosynthesis of various antibiotics (map00998)
  Metabolic pathways (map01100)
  Biosynthesis of secondary metabolites (map01110)

Modules
  Fosfomycin biosynthesis, phosphoenolpyruvate => fosfomycin (M00903)

Enzymes
  (EC 3.6.1.-)

Orthologs
  HPP-CMP hydrolase (fomD, K24000)

Comment
  HPP-CMP hydrolase

References
  McLaughlin MI and van der Donk WA. Stereospecific Radical-Mediated B12-Dependent Methyl Transfer by the Fosfomycin Biosynthesis Enzyme Fom3. Biochemistry 57:4967-4971 (2018) PMID:29969250
